Type: protein
Organism: Homo sapiens

Curated causal relations that act on it:
- NUMA1 (Nuclear mitotic apparatus protein 1) up-regulates [this protein] by binding.
  Evidence (PMID 11956313; Homo sapiens): Direct binding of numa to tubulin is mediated by a novel sequence motif in the tail domain that bundles and stabilizes microtubules.

Regulated entity: TUBB2A
Identifier: Q13885
Protein name: Tubulin beta-2A chain